Regulon: McaS regulon
Species: Escherichia coli K-12 MG1655
Database: RegulonDB 14.5
Encoded by: mcaS
Also called: IS061; IsrA; McaS
Regulator type: small RNA
Targets: 6 genes (2 activated, 4 repressed, 0 both)
Sequences: binding site in capitals, flanks in lower case

Regulated transcription units and genes:
- csgDEFG: csgD, DNA-binding transcriptional dual regulator CsgD; csgE, curli assembly component CsgE; csgF, curli assembly component CsgF; csgG, curli secretion channel
    repressor, site tttattactaCACACAGCAGTGCAacatctgtca at -87.5 from the first gene; strong evidence (gene expression analysis; site mutation; inferred from physical interaction; inferred from direct assay). PMID 22250746, 29905843
- flhDC: flhD, DNA-binding transcriptional dual regulator FlhD; flhC, DNA-binding transcriptional dual regulator FlhC
    activator, site gcttcccggcGACATCACGgggtgcggtg at -56.0 from the first gene; strong evidence (inferred from expression pattern; site mutation). PMID 22289118
    activator, site ctaatgctaaTTATTTTTTaccggggctt at -81.0 from the first gene; weak evidence (inferred from expression pattern; inferred from mutant phenotype). PMID 22289118
